MNXR181464: alcohol dehydrogenase [NAD(P)+]

Reaction: H(+) + NADPH + tetracosanal = tetracosan-1-ol + NADP(+)
Mass and charge balanced.
EC numbers: 1.1.1.71 (alcohol dehydrogenase [NAD(P)(+)])

The same reaction in each source database:
- ModelSEED rxn36135 (alcohol dehydrogenase [NAD(P)+]; ALCOHOL-DEHYDROGENASE-NADP+-RXN.c.metaexp.CPD-7874_CPD-7885_NADP_NADPH; alcohol dehydrogenase [NAD(P)]; alcohol:NAD(P)+ oxidoreductase; aldehyde reductase (NADPH/NADH); retinal reductase): NADP + 1-tetracosanol = NADPH + H+ + tetracosanal
